Organism: Saccharomyces cerevisiae S288C
Source: Saccharomyces Genome Database

Repressed targets (1):
- CSE4 (YKL049C), centromeric DNA-binding histone H3-like protein CSE4: Western blot, mitotic G1 phase; Western blot, mitotic M phase; Western blot, mitotic S phase; co-immunoprecipitation

Regulator: MET30
Regulator gene: YIL046W, ubiquitin-binding SDF ubiquitin ligase complex subunit MET30
